ORC2 (origin recognition complex, subunit 2)
Signalling relations curated in SPIKE. Organism: Homo sapiens.

- Member of: ORC (complex); Orc3:Orc2:origin (complex)
- Interacts with: MCM10 (IP) [PMID 16189514]; MCM7 (IP) [PMID 16189514]; MCM2 (IP) [PMID 16189514]; CCNA2 (Y2H) [PMID 17145710]; RPA2 (IP) [PMID 16189514]; HAUS1 (IP) [PMID 15232106, 16189514]; DBF4 (IP) [PMID 16189514]; TERF2IP [PMID 16799465]; CDC6 (Y2H) [PMID 15232106, 17145710]; CDC5L (IP) [PMID 16189514]; MCM4 (Y2H) [PMID 17145710]; ORC1 (IP) [PMID 16189514]; TERF2 (IP) [PMID 16799465]; TERF1 [PMID 16799465]; CDT1 [PMID 15232106]; MCM3 (Y2H) [PMID 17145710]; CCNA1 (Y2H) [PMID 17145710]; ORC5 (Y2H) [PMID 17145710]; ORC4 (IP) [PMID 16189514]; CDK2 (IP) [PMID 15232106, 16189514]